MIBiG BGC0002183: enterobactin

Organism: Wickerhamiella pararugosa (NCBI taxon 49331)
Biosynthetic class: NRPS, Type I
Locus: NREG01000002.1, positions 130279-174262. Evidence linking the locus to the compound: Gene expression correlated with compound production
Annotation: completeness unknown, quality questionable, entry retired (Missing gene annotations).

Compounds
enterobactin: SMILES C1C(C(=O)OCC(C(=O)OCC(C(=O)O1)NC(=O)C2=C(C(=CC=C2)O)O)NC(=O)C3=C(C(=CC=C3)O)O)NC(=O)C4=C(C(=CC=C4)O)O; database ids npatlas:NPA018623, pubchem:34231

Assembly line
Modules named Unk have no recorded position, so they may be out of order or listed twice.
Module Unk01 on ctg1_114 (NRPS type1): adenylation selecting serine [Structure-based inference [PMID 30799038]]
Module Unk02 on ctg1_116 (NRPS type1): adenylation selecting 2,3-dihydroxybenzoic acid [Structure-based inference [PMID 30799038]]

References: PMID 30799038, doi:10.1016/j.cell.2019.01.034